Regulon: GlnL regulon
Species: Bacillus subtilis subsp. subtilis str. 168
Database: RegPrecise 3
Biological process: Aspartate utilization; Glutamine utilization
Effector: GlnK, sensor histidine kinase (glutamine)
Regulator family: GlnL
Regulator locus tag: BSU02450
Regulog: GlnL - Bacillales
Regulator type: Transcription factor
Regulation mode: activator
Size: 2 genes in 1 operons
Method: comparative genomics reconstruction; positions are relative to the first gene's start codon

Regulated operons:
- glsA1-glnT. Sites: TTTTGT-(4)-TTTTGT at -143 (score 8.5); TTTTGT-(4)-TTCTGT at -133 (score 7.5). Genes: glsA1 (BSU02430): Glutaminase (EC 3.5.1.2); glnT (BSU02420): Sodium/glutamine symporter glnT.
